ric-1 (WB:WBGene00004362)
GO-CAM causal activity model. Organism: Caenorhabditis elegans.

Annotated activities:
- WBGene00004362 acts causally upstream of or within synaptic transmission, cholinergic [mutant phenotype: PMID 7498734]